Relations of Homo sapiens CYLD in Comparative Toxicogenomics Database, through Pathway Commons
Gene-to-gene relations here were derived automatically, often by joining two papers through a shared chemical. They need not mean that one gene acts on the other.

CYLD controls expression of NFKBIA [PMID 21109933].
CYLD has its expression controlled by MIR2909 [PMID 23562784]; NOG [PMID 27188386].
CYLD is affected by Arsenic Trioxide [PMID 15761015]; CGP 52608 [PMID 28238834]; Copper [PMID 20971185]; FR900359 [PMID 37730182]; Glyphosate [PMID 31874349]; N(alpha)-methyl-L-tryptophan [PMID 31054353]; S-(1,2-dichlorovinyl)-L-cysteine [PMID 35811015]; U0126 [PMID 21109933]; Vincristine [PMID 23649840]; Zinc deficiency [PMID 18593933]; acrylamide [PMID 28959563, 32763439]; aflatoxin B1 [PMID 19770486, 21641981, 30157460]; all-trans-retinoic acid [PMID 33167477]; aripiprazole [PMID 31476115]; atazanavir sulfate [PMID 32152650]; bisphenol A [PMID 20678512, 20739668, 31601247]; butanal [PMID 26079696]; cannabidiol [PMID 30096889, 31801206]; chenodeoxycholic acid [PMID 32152650]; cisplatin [PMID 27392435, 27594783]; crocidolite asbestos [PMID 18687144]; cyclosporin A [PMID 20106945, 25562108, 32152650, 34681664]; cylindrospermopsin [PMID 24921660]; cypermethrin [PMID 27704156]; deoxycholic acid [PMID 32152650].
CYLD is affected by dicrotophos [PMID 28302478]; dorsomorphin [PMID 27188386]; ethyl methanesulfonate [PMID 23649840]; formaldehyde [PMID 23649840]; gallic acid [PMID 34408198]; glycochenodeoxycholic acid [PMID 32152650]; glycocholic acid [PMID 32152650]; glycodeoxycholic acid [PMID 32152650]; leflunomide [PMID 28988120]; lipopolysaccharide [PMID 35811015]; methyl methanesulfonate [PMID 23649840]; methylmercury chloride [PMID 28001369]; nefazodone [PMID 32152650]; nickel atom [PMID 24768652]; ozone [PMID 31476115]; paracetamol [PMID 29067470]; pentanal [PMID 26079696]; silicon dioxide [PMID 25351596]; sodium arsenite [PMID 23562784, 28589171]; sodium dichromate [PMID 17685462]; sorafenib [PMID 21109933]; triclosan [PMID 34681664]; tyrphostin AG 1478 [PMID 21109933]; urethane [PMID 28818685]; valproic acid [PMID 19101580, 21318169, 22083351, 23179753, 25979313, 26272509 and 1 more].
CYLD is affected by vorinostat [PMID 22083351].
CYLD is in a complex with RORA.